Regulon: PerR regulon
Species: Geobacillus kaustophilus HTA426
Database: RegPrecise 3
Biological process: Oxidative stress response; Peroxide stress response
Effector: Hydrogen peroxide; Manganese ion, (Mn2+); Iron ion, (Fe2+)
Regulator family: FUR
Regulator locus tag: GK0478
Regulog: PerR - Bacillales
Regulator type: Transcription factor
Regulation mode: repressor
Size: 10 genes in 8 operons
Method: comparative genomics reconstruction; positions are relative to the first gene's start codon

Regulated operons:
- spxA. Site: TTAAAGTCATTTCAA at -165 (score 4.5). Genes: spxA (GK0817): Transcriptional regulator.
- ypzK. Site: TGAGAATGTTTATAA at -83 (score 4.6). Genes: ypzK (GK2293): GCN5-related N-acetyltransferase (GNAT) domain protein.
- yeiH. Site: TTATAAAAATAATAA at -88 (score 4.9). Genes: yeiH (GK0890): Putative membrane protein YeiH.
- perR. Sites: TTATAAATATTATAA at -61 (score 5.5); TGATAATTTTTTTCA at -44 (score 4.2). Genes: perR (GK0478): Transcriptional regulator of peroxide stress response, Fur family.
- fur. Sites: TAATAACCATTATCA at -100 (score 4.4); TAATAGTGATTTTAC at -77 (score 4.1). Genes: fur (GK2317): Transcriptional regulator for iron transport and metabolism.
- czcD. Site: TGATAATTATTATAA at -31 (score 5.4). Genes: czcD (GK2881): Co/Zn/Cd efflux system component.
- ahpC-ahpF. Site: TTAAAATTATTATAA at -44 (score 5.7). Genes: ahpC (GK2575): Alkyl hydroperoxide reductase protein C (EC 1.6.4.-); ahpF (GK2574): Alkyl hydroperoxide reductase protein F (EC 1.6.4.-).
- GKP11-GKP10. Site: ATGTAATAATTATAA at -50 (score 4.9). Genes: GKP11: Hypothetical protein; GKP10: Predicted Zn peptidase.
